A compound

Properties:
- Formula: C7H11NO3
- Exact mass: 157.0739
- Mol weight: 157.17

Name of this compound: 2-Hydroxyethylclavam
KEGG compound C17361
Also called: Hydroxyethylclavam

Cross-references:
- CAS: 79416-52-7
- PubChem: 96023714
- ChEBI: 81030
- NIKKAJI: J152.382A
